MNXR115528: prepilin peptidase

Reaction: an N-terminal L-phenylalanyl-[type IV prepilin] + a [protein] C-terminal glycine = a type IV prepilin + H2O
Not balanced or not checked.
Compounds:
- an N-terminal L-phenylalanyl-[type IV prepilin] (MNXM16750; metacycM:Cleaved-Type-IV-Prepillins), C9H11NO*, charge 1, SMILES [*]C(=O)[C@@H]([NH3+])CC1=CC=CC=C1
- a [protein] C-terminal glycine (MNXM19734; metacycM:Peptide-C-terminal-Glycines), C2H3NO2*, charge -1, SMILES [*]NCC(=O)[O-]
- a type IV prepilin (MNXM22298; metacycM:type-IV-prepillin), C11H12N2O2*2, charge 0, SMILES [*]NCC(=O)N[C@@H](CC1=CC=CC=C1)C([*])=O
- H2O (WATER; mnx:WATER), H2O, charge 0, SMILES [H]O[H]
EC numbers: 3.4.23.43 (prepilin peptidase)

The same reaction in each source database:
- MetaCyc 3.4.23.43-RXN: a type IV prepilin + H2O => a [protein] C-terminal glycine + an N-terminal L-phenylalanyl-[type IV prepilin]
